ic_1306: Transport Outer Membrane Porin
Organism: Escherichia coli CFT073
20 reactions and 5 genes.

1. Deoxyribose transport via diffusion extracellular to periplasm
   Deoxyribose [extracellular space] <=> Deoxyribose [periplasm]
   Genes: C_RS01780 or C_RS08560 or C_RS13075

2. 3 Phospho D glycerate transport via diffusion extracellular to periplasm
   3-Phospho-D-glycerate [extracellular space] <=> 3-Phospho-D-glycerate [periplasm]
   Genes: C_RS01780 or C_RS08560 or C_RS13075

3. Cellobiose transport transport via diffusion extracellular to periplasm
   Cellobiose [extracellular space] <=> Cellobiose [periplasm]
   Genes: C_RS01780 or C_RS05045 or C_RS08560 or C_RS13075

4. Cellobiose transport via permease
   Cellobiose [periplasm] => Cellobiose [cytosol]
   Genes: C_RS09200

5. 3 hydroxyphenylacetic acid transport via diffusion extracellular to periplasm
   3 Hydroxyphenylacetic acid [extracellular space] <=> 3 Hydroxyphenylacetic acid [periplasm]
   Genes: C_RS01780 or C_RS05045 or C_RS08560 or C_RS13075

6. D Galactosamine transport transport via diffusion extracellular to periplasm
   D Galactosamine [extracellular space] <=> D Galactosamine [periplasm]
   Genes: C_RS01780 or C_RS05045 or C_RS08560 or C_RS13075

7. Salicin transport transport via diffusion extracellular to periplasm
   Salicin [extracellular space] <=> Salicin [periplasm]
   Genes: C_RS01780 or C_RS05045 or C_RS08560 or C_RS13075

8. Salicin transport via permease
   Salicin [periplasm] => Salicin [cytosol]
   Genes: C_RS09200

9. Raffinose transport transport via diffusion extracellular to periplasm
   Raffinose [extracellular space] <=> Raffinose [periplasm]
   Genes: C_RS01780 or C_RS05045 or C_RS08560 or C_RS13075

10. Salmochelin SX via diffusion extracellular to periplasm
   Salmochelin-SX [extracellular space] <=> Salmochelin-SX [periplasm]
   Genes: C_RS01780 or C_RS08560 or C_RS13075

11. Citrate transport via diffusion extracellular to periplasm
   Isocitrate [extracellular space] <=> Isocitrate [periplasm]
   Genes: C_RS01780 or C_RS08560 or C_RS13075

12. L cystine transport via diffusion extracellular to periplasm
   L Cystine [extracellular space] <=> L Cystine [periplasm]
   Genes: C_RS01780 or C_RS08560 or C_RS13075

13. Oxaloacetate transport via diffusion extracellular to periplasm, EC 5.3.2.2
   Oxaloacetate [extracellular space] <=> Oxaloacetate [periplasm]
   Genes: C_RS08560 or C_RS01780 or C_RS13075

14. Tetrathionate transport via diffusion extracellular to periplasm
   Tetrathionate [extracellular space] <=> Tetrathionate [periplasm]
   Genes: C_RS01780 or C_RS08560 or C_RS13075

15. D Tagatose transport via diffusion extracellular to periplasm
   D-Tagatose [extracellular space] <=> D-Tagatose [periplasm]
   Genes: C_RS01780 or C_RS08560 or C_RS13075

16. Cisaconitat transport via diffusion extracellular to periplasm
   Cis-Aconitate [extracellular space] <=> Cis-Aconitate [periplasm]
   Genes: C_RS01780 or C_RS08560 or C_RS13075

17. Aminoimidazole riboside transport via diffusion extracellular to periplasm
   Aminoimidazole-riboside [extracellular space] <=> Aminoimidazole-riboside [periplasm]
   Genes: C_RS01780 or C_RS08560 or C_RS13075

18. AEP transport via diffusion extracellular to periplasm
   2-Aminoethylphosphonate [extracellular space] <=> 2-Aminoethylphosphonate [periplasm]
   Genes: C_RS01780 or C_RS08560 or C_RS13075

19. D Glycerate 2 phosphate transport via diffusion extracellular to periplasm
   D-Glycerate 2-phosphate [extracellular space] <=> D-Glycerate 2-phosphate [periplasm]
   Genes: C_RS01780 or C_RS08560 or C_RS13075

20. Formamide transport via diffusion extracellular to periplasm
   Formamide [extracellular space] <=> Formamide [periplasm]
   Genes: C_RS01780 or C_RS08560 or C_RS13075